Proposed metabolic pathway of isobutyrylfentanyl combining both the in vitro and in vivo studies
Untargeted Metabolic Profiling of 4-Fluoro-Furanylfentanyl and Isobutyrylfentanyl in Mouse Hepatocytes and Urine by Means of LC-HRMS. Camilla Montesano, et al. Metabolites. 2021 Feb;11(2):97. PMC7916627, Figure 2

Automatic matches of the figure's words to Homo sapiens gene names (unchecked): SLC25A16, MCOLN1
